Organism: Homo sapiens
Source: UniProt tissue, tissue

Members (4):
DAB2, DIRAS3, MINAR1, TCHP

Category: Breast epithelial cells